methanesulfonamide
Homo sapiens, Comparative Toxicogenomics Database, MeSH C036871

Effects on cell and tissue processes:
- methanesulfonamide analog results in increased deoxyribonucleotide catabolic process, in Lung, Epithelial Cells, Cell Line, Tumor (PMID 25557509)
- methanesulfonamide analog results in increased deoxyribonucleotide catabolic process, in Colon, Epithelial Cells, Cell Line, Tumor (PMID 25557509)
- methanesulfonamide analog results in increased deoxyribonucleotide catabolic process, in MCF-7 Cells (PMID 25557509)
- methanesulfonamide analog results in increased deoxyribonucleotide catabolic process, in HeLa Cells (PMID 25557509)
- methanesulfonamide analog results in increased positive regulation of DNA repair, in Lung, Epithelial Cells, Cell Line, Tumor (PMID 25557509)
- methanesulfonamide analog results in increased positive regulation of DNA repair, in Colon, Epithelial Cells, Cell Line, Tumor (PMID 25557509)
- methanesulfonamide analog results in increased positive regulation of DNA repair, in MCF-7 Cells (PMID 25557509)
- methanesulfonamide analog results in increased positive regulation of necrotic cell death, in HeLa Cells (PMID 25557509)
